The Viral Portal Protein 4 (PPP4) Family (TC 1.W.4)

Transporter Classification Database family. Class 1: Channels/Pores; subclass 1.W: .

The Viral Portal Protein 4 (PPP4) Family Members of this family from eukaryotic viruses form portals in the viral capsid through which viral DNA is translocated during DNA packaging. The protein assembles as a dodecamer at a single fivefold axis of the T=16 icosahedric capsid. It binds to the molecular motor that translocates the viral DNA, termed terminase (Newcomb et al. 2001).